RHEA:31623: L-olivosyl-oleandolide 3-O-methyltransferase

Enzyme classification: EC 2.1.1.239, L-olivosyl-oleandolide 3-O-methyltransferase
Equation: L-olivosyl-oleandolide + S-adenosyl-L-methionine = L-oleandrosyl-oleandolide + S-adenosyl-L-homocysteine + H(+)
Participants:
- L-olivosyl-oleandolide [3-O-(α-L-olivosyl)oleandolide]: CHEBI:29614; formula C26H44O10, charge 0; SMILES C[C@@H]1[C@@H](O)[C@@H](C)C[C@@]2(CO2)C(=O)[C@H](C)[C@@H](O)[C@@H](C)[C@@H](C)OC(=O)[C@H](C)[C@H]1O[C@H]1C[C@H](O)[C@@H](O)[C@H](C)O1
- S-adenosyl-L-methionine [S-adenosyl-L-methionine zwitterion]: CHEBI:59789; formula C15H23N6O5S, charge 1; SMILES C[S+](CC[C@H]([NH3+])C(=O)[O-])C[C@H]1O[C@@H](n2cnc3c(N)ncnc32)[C@H](O)[C@@H]1O
- L-oleandrosyl-oleandolide [3-O-(α-L-oleandrosyl)oleandolide]: CHEBI:29613; formula C27H46O10, charge 0; SMILES CO[C@H]1C[C@H](O[C@H]2[C@H](C)[C@@H](O)[C@@H](C)C[C@@]3(CO3)C(=O)[C@H](C)[C@@H](O)[C@@H](C)[C@@H](C)OC(=O)[C@@H]2C)O[C@@H](C)[C@@H]1O
- S-adenosyl-L-homocysteine [S-adenosyl-L-homocysteine zwitterion]: CHEBI:57856; formula C14H20N6O5S, charge 0; SMILES Nc1ncnc2c1ncn2[C@@H]1O[C@H](CSCC[C@H]([NH3+])C(=O)[O-])[C@@H](O)[C@H]1O
- H(+) [hydron]: CHEBI:15378; formula H, charge 1; SMILES [H+]
Reaction SMILES (left to right): C[C@@H]1[C@@H](O)[C@@H](C)C[C@@]2(CO2)C(=O)[C@H](C)[C@@H](O)[C@@H](C)[C@@H](C)OC(=O)[C@H](C)[C@H]1O[C@H]1C[C@H](O)[C@@H](O)[C@H](C)O1.C[S+](CC[C@H]([NH3+])C(=O)[O-])C[C@H]1O[C@@H](N2C=NC3=C2N=CN=C3N)[C@H](O)[C@@H]1O>>CO[C@H]1C[C@H](O[C@H]2[C@H](C)[C@@H](O)[C@@H](C)C[C@@]3(CO3)C(=O)[C@H](C)[C@@H](O)[C@@H](C)[C@@H](C)OC(=O)[C@@H]2C)O[C@@H](C)[C@@H]1O.NC1=NC=NC2=C1N=CN2[C@@H]1O[C@H](CSCC[C@H]([NH3+])C(=O)[O-])[C@@H](O)[C@H]1O.[H+]
Status: approved, chemically balanced.
Cross-references: MetaCyc RXN-12802; KEGG R06456

Enzymes curated in Swiss-Prot (1 proteins, 1 organisms):
- Streptomyces antibioticus: oleY, L-olivosyl-oleandolide 3-O-methyltransferase (O87833; experimental; PMID:11514520)

Literature: PMID:11514520
